MNXR172386: protein-serine/threonine phosphatase

Reaction: [Myelin basic protein]-serine/threonine + phosphate = [Myelin basic protein]-serine/threonine phosphate + H2O
Not balanced or not checked.
EC numbers: 3.1.3.16 (protein-serine/threonine phosphatase)

The same reaction in each source database:
- SABIO-RK 14531: H2O + [Myelin basic protein]-serine/threonine phosphate = Phosphate + [Myelin basic protein]-serine/threonine
